C5-Branched dibasic acid metabolism in Zymomonas mobilis
Subsystem of Zymomonas mobilis ZM4 (BioModels BIOMD0000001088), a genome-scale metabolic model of Zymomonas mobilis. It holds 4 reactions and 6 genes.
The model assigns no subsystems; reactions are grouped by the KEGG pathway of their KEGG reaction, so a group may be only a fragment of its pathway.

1. 3-isopropylmalate dehydrogenase, EC 1.1.1.85
   NAD+; NAD; Nicotinamide adenine dinucleotide; DPN; Diphosphopyridine nucleotide; Nadide; beta-NAD+ + D-erythro-3-Methylmalate; (2R,3S)-3-Methylmalate → NADH; DPNH; Reduced nicotinamide adenine dinucleotide + CO2; Carbon dioxide + 2 H+;Hydron + 2-Oxobutanoate; 2-Ketobutyric acid; 2-Oxobutyric acid; 2-Oxobutyrate; 2-Oxobutanoic acid; alpha-Ketobutyric acid; alpha-Ketobutyrate  (cytoplasm)
   Genes: Q5NPQ9 [ZMO0677]

2. acetolactate synthase I/M/MI large subunit AND acetolactate synthase I/III small subunit, EC 2.2.1.6
   CO2; Carbon dioxide + (S)-2-Acetolactate; (S)-2-Hydroxy-2-methyl-3-oxobutanoate; (2S)-2-Hydroxy-2-methyl-3-oxobutanoate → 2 Pyruvate; Pyruvic acid; 2-Oxopropanoate; 2-Oxopropanoic acid; Pyroracemic acid + H+;Hydron  (cytoplasm)
   Genes: Q5NPP9 [ZMO0687] and Q5NNE7 [ZMO1139] and Q5NNE6 [ZMO1140]

3. 3-isopropylmalate or (R)-2-methylmalate dehydratase large AND small subunit, EC 4.2.1.33, 4.2.1.35
   H+;Hydron + (R)-2-Methylmalate; (R)-2-Methylmalic acid; (R)-Citramalate; (R)-Citramalic acid; (R)-alpha-Hydroxypyrotartaric acid; D-Citramalate; D-Citramalic acid; D-alpha-Hydroxypyrotartaric acid; (2R)-2-Hydroxy-2-methylbutanedioate → H2O;Water + 2-Methylmaleate; Citraconate; Citraconic acid; Methylmaleic acid  (cytoplasm)
   Genes: Q5NRC5 [ZMO0105] and Q5NRC4 [ZMO0106]

4. 3-isopropylmalate or (R)-2-methylmalate dehydratase large AND small subunit, EC 4.2.1.33, 4.2.1.35
   H2O;Water + 2-Methylmaleate; Citraconate; Citraconic acid; Methylmaleic acid → D-erythro-3-Methylmalate; (2R,3S)-3-Methylmalate  (cytoplasm)
   Genes: Q5NRC5 [ZMO0105] and Q5NRC4 [ZMO0106]

Genes: Q5NPQ9, Q5NRC5, Q5NRC4, Q5NPP9, Q5NNE7, Q5NNE6